assimilatory sulfate reduction I

Source: MetaCyc pathway diagram

Identifier: SO4ASSIM-PWY

Processes:
1. ATP + sulfate + H+ <=> diphosphate + APS
   catalysed by: sulfate adenylyltransferase; Sat; sulfate adenylyltransferase (CysD, CysN); APS3; sulfate adenylyltransferase (CysN, CysD); 3'-phosphoadenosine 5'-phosphosulfate synthase 2; assimilatory sulfate adenylyltransferase (CysD, CysN); ATP sulfurylase [chloroplast]; Met3 (needs or is activated by Mg2+) (inhibited by APS, hydrogen sulfide, AMP); 3'-phosphoadenosine 5'-phosphosulfate synthase 1; APS4
2. APS + ATP <=> H+ + PAPS + ADP
   catalysed by: 3'-phosphoadenosine 5'-phosphosulfate synthase 1; APS kinase [plastid] + a thioredoxin [plastid] (inhibited by ATP [plastid]); Met14; 3'-phosphoadenosine 5'-phosphosulfate synthase 2; APS kinase [plastid]; CysC (needs or is activated by Mg2+) (inhibited by MgADP, PAPS, APS)
3. a reduced thioredoxin + PAPS <=> 2 H+ + 3',5'-ADP + an oxidized thioredoxin + sulfite
   catalysed by: CysH (inhibited by 3',5'-ADP); Met16
4. 5 H+ + 3 NADPH + sulfite => hydrogen sulfide + 3 H2O + 3 NADP+
